Data on one enzyme class from the literature (BRENDA) (part 2 of 4)
Reaction: 4 L-ascorbate + O2 = 4 monodehydroascorbate + 2 H2O
Substrates and products in Acremonium: D-isoascorbic acid + O2 -> 2-dehydroisoascorbate + H2O [Itoh 1995]; L-ascorbyl-6-palmitate + O2 -> L-dehydroascorbyl-6-palmitate (36% of activity with L-ascorbate) [Itoh 1995]; L-ascorbyl-6-stearate + O2 -> L-dehydroascorbyl-6-stearate (29% of activity with L-ascorbate) [Itoh 1995]
Metals and ions in Acremonium: copper (enzyme contains type I, type II and type III copper atoms in the ratio 1/2/2, 4 copper atoms/enzyme) [Hirose 1994]; copper [Itoh 1995]
Activators (+) in Acremonium: CuCl2 (1 mM, 2fold activation) [Itoh 1995]
Inhibitors (-) in Acremonium: azide (1 mM, complete inhibition) [Itoh 1995]; cyanide (1 mM, 57% inhibition) [Itoh 1995]; Fe3+ (1 mM, 91% inhibition) [Itoh 1995]; H2S (1 mM, 97% inhibition) [Itoh 1995]
KM in Acremonium: 0.29 mM for L-ascorbate [Itoh 1995]; 0.47 mM for O2 [Itoh 1995]
kcat in Acremonium: 1130 s-1 for O2 [Itoh 1995]; 3110 s-1 for L-ascorbate [Itoh 1995]
Post-translational modification in Acremonium: glycoprotein (11.2% carbohydrate) [Itoh 1995]
Variants in Acremonium: A389N (slightly reduced thermostability) [Sugino 2002]; E177K (slightly reduced thermostability) [Sugino 2002]; E540L (slightly reduced thermostability) [Sugino 2002]; H383Y (slightly reduced thermostability) [Sugino 2002]; L539E (slightly increased thermostability) [Sugino 2002]; M542L (strongly reduced thermostability) [Sugino 2002]; P190I (reduced thermostability) [Sugino 2002]; P190I/V193P (pH optimum shifted to pH 4.5, slightly reduced thermostability) [Sugino 2002]; Q183R (similar properties as wild-type) [Sugino 2002]; Q382G (slightly higher thermostability) [Sugino 2002]; R194Q (similar properties as wild-type) [Sugino 2002]; R387A (slightly reduced thermostability) [Sugino 2002]; T527A (similar properties as wild-type) [Sugino 2002]; V185K (slightly reduced thermostability) [Sugino 2002]; V185K/V188R (similar properties as wild-type) [Sugino 2002]; V188R/P190I (no detectable activity) [Sugino 2002]; V193E (pH optimum shifted to pH 4.5, very thermolabile) [Sugino 2002]; V193F (slightly reduced thermostability) [Sugino 2002]; V193G (very thermolabile) [Sugino 2002]; V193H (slightly reduced thermostability) [Sugino 2002]; V193K (slightly reduced thermostability) [Sugino 2002]; V193P (pH optimum shifted to pH 5.0) [Sugino 2002]; V193T (similar properties as wild-type) [Sugino 2002]; V385K (reduced thermostability) [Sugino 2002]; V543H (very thermolabile) [Sugino 2002]; W189H (no detectable activity) [Sugino 2002]; W386H (reduced thermostability) [Sugino 2002]
Subunits in Acremonium: monomer (1 * 80000) [Hirose 1994]
Molecular weight in Acremonium: 80000 Da [Hirose 1994, Itoh 1995]
pH optimum in Acremonium: 4.5 [Hirose 1994]; 4 [Itoh 1995, Sugino 2002]
Temperature optimum in Acremonium: 45 °C [Itoh 1995]
pH stability in Acremonium: 6-10 (at 30°C) [Itoh 1995]
Thermal stability in Acremonium: 60 °C (stable for 30 min) [Itoh 1995]
Cloning in Acremonium: expression of wild-type, Q183R, T527A, E177K, V185K, V188R, P190I, V193P, R194Q, Q382G, H383Y, V385K, R387A, A389N, L539E, H540L, M542L, V543H, W189H, W386H, V193G, V193F, V193H, V193K, V193E, V185K/V188R, V188R/P190I and P190I/V193P mutant enzyme in Aspergillus nidulans [Sugino 2002]
Purification in Acremonium: recombinant wild-type enzyme and various mutants [Sugino 2002]
Reaction and mechanism in Cucurbita pepo: 4 L-ascorbate + O2 = 4 monodehydroascorbate + 2 H2O (binding mode of phenolic inhibitors and substrate to active site, binding site in a pocket near type I copper center) [Santagostini 2004]; 4 L-ascorbate + O2 = 4 monodehydroascorbate + 2 H2O (the transition from native dimer to the dimeric intermediate is characterized by the release of copper ions forming the tri-nuclear copper center located at the interface between domain 2 and 3 of each subunit) [Nicolai 2006]
Natural substrates and products in Cucurbita pepo: 2 L-ascorbic acid + O2 -> 2 L-dehydroascorbic acid + 2 H2O [Nicolai 2006]; 2 L-ascorbic acid + O2 -> 2 L-dehydroascorbic acid + 2 H2O (the enzyme activity is up- or down-regulated in response to oxygen availability) [De Tullio 2007]; 4 L-ascorbate + O2 -> 4 monodehydroascorbate + 2 H2O [Di Venere 2011]
Substrates and products in Cucurbita pepo: 2 L-ascorbic acid + O2 -> 2 L-dehydroascorbic acid + 2 H2O [De Tullio 2007]; 4 L-ascorbate + O2 -> 4 monodehydroascorbate + 2 H2O [Silano 2019]
Metals and ions in Cucurbita pepo: Cu2+ (essential for activity, a tri-nuclear copper center structure, a partial loss of tertiary structure has strong effects on copper) [Nicolai 2006]; Cu2+ (a plant blue-copper protein) [De Tullio 2007]; Cu2+ (9 copper atoms per enzyme molecule. Each subunit has four copper atoms bound as mononuclear and trinuclear species. The mononuclear copper has two histidine, a cysteine and a methionine ligand and represents the type-l copper. It is located in domain 3. Binding structure analysis, copper site structures, detailed overview) [Messerschmidt 1992]
Activators (+) in Cucurbita pepo: light (required for activity, the activity is proportional to light intensity, the light effect is rapidly reversed in dark and activity remains low throughout the dark period) [De Tullio 2007]
Inhibitors (-) in Cucurbita pepo: o-fluorophenol [Santagostini 2004]; p-fluorophenol [Santagostini 2004]; the enzyme activity decreases during germination of under hypoxic conditions [De Tullio 2007]
Function in Cucurbita pepo: evolution (AOase occurs only in higher plants) [Messerschmidt 1992]; proposed catalytic model, structure-function relationship, overview. Intramolecular electron transfer from the type-l copper centre to the trinuclear copper centre [Messerschmidt 1992]; physiological function (ascorbate oxidase is a blue multicopper oxidase that catalyses the four-electron reduction of dioxygen to water with concomitant one-electron oxidation of the reducing organic substrate) [Messerschmidt 1992]; partially folded monomeric species might populate the energy landscape of the enzyme. The overall AAO stability is crucially controlled by a few quaternary interactions at the subunits' interface [Di Venere 2011]
Localisation in Cucurbita pepo: cell wall (bound) [De Tullio 2007]
Source tissue in Cucurbita pepo: fruit [De Tullio 2007, Di Venere 2011]; leaf (second leaves) [De Tullio 2007]; the enzyme activity decreases during germination of under hypoxic conditions, activity remains low throughout the dark period [De Tullio 2007]; seedling [De Tullio 2007]; exocarp [Silano 2019]
Post-translational modification in Cucurbita pepo: glycoprotein (Asn92 is the attachment site for one of the two N-linked sugar moieties, which has defined electron density for the N-linked N-acetylglucosamine ring. Three putative attachment sites for N-glycosidiclinked carbohydrate moieties are present in the amino acid sequence of AOase from Zucchini, i.e. Asn92-Phe93-Thr94, Asn325-Phe326-Thr327, and Asn440-Leu441 -Ser442, but only Asn92 shows density for an N-acetyl-glucosamine group) [Messerschmidt 1992]
Subunits in Cucurbita pepo: dimer (unfolding studies, pressure-induced and denaturing agents-induced dissociation and unfolding, and the role of dimerization in the folding strategy of a large protein, crystal structure analysis, physico-chemical properties of a molten dimer enzyme, three distinct domains per subunit, sharing a common beta-barrel topology, overview) [Nicolai 2006]; tetramer (4 * 70000, tetramer with D2 symmetry, crystal structure and SDS-PAGE, present as dimer in solution. Each subunit is built up by three domains arranged sequentially on the polypeptide chain and tightly associated in space. The folding of all three domains is of a similar beta-barrel type, analysis of intra- and intertetramer hydrogen bond and van der Waals interactions, domains structures, detailed overview) [Messerschmidt 1992]; homodimer (ascorbate oxidase is a large, multidomain, dimeric protein) [Di Venere 2011]; structure analysis: the monomers keep their secondary structure, whereas subtle conformational changes in the tertiary structure become apparent, salt bridges and electrostatic interactions occurring at the dimeric interface play a crucial role in the stabilization of the monomer's tertiary structure., folding/unfolding pathway, overview. Each subunit is formed by three distinct domains and contains four copper ions, three of which are located at the interface between domains, forming a so-called trinuclear centre [Di Venere 2011]; heterodimer (1 * 72000 + 1 * 75000) [Silano 2019]
Molecular weight in Cucurbita pepo: 70000 Da (4 * 70000, tetramer with D2 symmetry, crystal structure and SDS-PAGE, present as dimer in solution. Each subunit is built up by three domains arranged sequentially on the polypeptide chain and tightly associated in space. The folding of all three domains is of a similar beta-barrel type, analysis of intra- and intertetramer hydrogen bond and van der Waals interactions, domains structures, detailed overview) [Messerschmidt 1992]; 145000 Da [Silano 2019]
pH optimum in Cucurbita pepo: 6 (assay at) [Nicolai 2006]; 5.8 (assay at) [De Tullio 2007]; 6-8 (at 30°C) [Silano 2019]
Temperature optimum in Cucurbita pepo: 20 °C (assay at) [Nicolai 2006]; 30-40 °C (at pH 5.6) [Silano 2019]
Stability in Cucurbita pepo: partially unfolding of the enzyme by 1.4 M guanidinium hydrochloride or 2.8 M urea [Nicolai 2006]
Crystal structure in Cucurbita pepo: fully oxidized form of ascorbate oxidase, X-ray diffraction structure determination and analysis at 1.90 A resolution [Messerschmidt 1992]
Cloning in Cucurbita pepo: quantitative expression analysis [De Tullio 2007]
Application in Cucurbita pepo: food industry (the food enzyme is intended to be used in baking processes and cereal-based processes. It does not raise safety concerns under the intended conditions of use) [Silano 2019]
Natural substrates and products in Cucurbita sp.: 2 L-ascorbate + O2 -> 2 L-dehydroascorbate + 2 H2O (possibly a kind of pathogenesis-related protein) [Esaka 1990b]; 2 L-ascorbate + O2 -> 2 L-dehydroascorbate + 2 H2O (enzyme may play a key role in the regulation of cell expansion) [Kato 2000]; 4 L-ascorbate + O2 -> 4 monodehydroascorbate + 2 H2O (the enzyme is involved in catalyzing the oxidation of apoplastic ascorbic acid to dehydroascorbic acid) [Singh 2020]
Substrates and products in Cucurbita sp.: 2 L-ascorbate + O2 -> 2 L-dehydroascorbate + 2 H2O [Sereikaite 1993]; chlorohydroquinone + O2 -> chloroquinone + H2O (6% of activity with L-ascorbic acid) [Sereikaite 1993]
Metals and ions in Cucurbita sp.: copper [Sereikaite 1993]
KM in Cucurbita sp.: 0.37 mM for chlorohydroquinone [Sereikaite 1993]; 1.5 mM for L-ascorbic acid [Sereikaite 1993]
Specific activity in Cucurbita sp.: 133.5-310 µmol/min/mg (different purified commercial preparations) [Oldenziel 2006]
Function in Cucurbita sp.: metabolism (the enzyme is involved in catalyzing the oxidation of apoplastic ascorbic acid to dehydroascorbic acid) [Singh 2020]
Localisation in Cucurbita sp.: extracellular (actively secreted during growth of cell suspension cultures) [Esaka 1989a]; extracellular (cultured cells) [Esaka 1989a, Esaka 1990b, Esaka 1989b]
Source tissue in Cucurbita sp.: cell culture [Esaka 1989a, Esaka 1990b, Esaka 1989b]; fruit [Sereikaite 1993]; commercial preparation (different batches of commercially available crude enzyme from different suppliers, batch compositions, overview) [Oldenziel 2006]
Post-translational modification in Cucurbita sp.: glycoprotein (4 possible N-glycosylation sites) [Esaka 1990a]
Subunits in Cucurbita sp.: x * 64000, SDS-PAGE [Esaka 1990a]; x * 61268, deduced from amino acid sequence [Esaka 1990a]
Molecular weight in Cucurbita sp.: 61268 Da (x * 61268, deduced from amino acid sequence) [Esaka 1990a]; 64000 Da (x * 64000, SDS-PAGE) [Esaka 1990a]
pH optimum in Cucurbita sp.: 6.5 [Sereikaite 1993]
pH stability in Cucurbita sp.: 5-10 (rapid loss of activity below pH 4 and above pH 12) [Sereikaite 1993]
Thermal stability in Cucurbita sp.: 55 °C (no loss in activity after 30 min, approx. 55% activity after 30 min at 60°C, approx. 30% activity after 30 min at 65°C) [Sereikaite 1993]
Stability in Cucurbita sp.: a long acting enzyme derivative is synthesized by covalently linking poly(ethylene glycol) to the enzyme [Kasahara 2009]
Storage in Cucurbita sp.: -20°C, purified commercial enzymes, 10 mM HEPES-NaOH, pH 8.0, and 60% sucrose, comparison of the stability of the different enzyme batches, overview [Oldenziel 2006]
Cloning in Cucurbita sp.: cloning of cDNA [Esaka 1990a]; expression of cDNA in Nicotiana tabacum cell culture [Kato 2000]
Purification in Cucurbita sp.: ammonium sulfate, DEAE-dextran-silochrome [Sereikaite 1993]; further purification of different commercial preparations, overview [Oldenziel 2006]
Application in Cucurbita sp.: analysis (reagent for analysis of L-ascorbic acid in food) [Esaka 1990b]; medicine (reagent for clinical analysis of L-ascorbic acid) [Esaka 1990b]; analysis (quantitative determination of ascorbic acid with enzyme elctrode containing enzyme immobilized on nylon membrane) [Sereikaite 1993]; agriculture (when sprayed on sugar beet the enzyme works as an effective systemic defense priming agent against cyst nematode infection by Heterodera schachtii, through activation of multiple basal plant defense pathways) [Singh 2020]
Natural substrates and products in Cucurbita maxima: 2 L-ascorbic acid + O2 -> 2 L-dehydroascorbic acid + 2 H2O [Porto 2006, Porto 2009]; 2 L-ascorbic acid + O2 -> 2 L-dehydroascorbic acid + 2 H2O (metabolic regulation, overview) [Pignocchi 2006]
Substrates and products in Cucurbita maxima: 2 L-ascorbic acid + O2 -> 2 L-dehydroascorbic acid + 2 H2O [Bezerra Carvalho 1981, Pignocchi 2006]
Inhibitors (-) in Cucurbita maxima: azide (8 mM, 28% inhibition; weak inhibition) [Bezerra Carvalho 1981]; Thiourea (300 mM, 55% inhibition) [Bezerra Carvalho 1981]
KM in Cucurbita maxima: 0.166 mM for L-ascorbate (O2 consumption, polarographic method) [Bezerra Carvalho 1981]; 0.2 mM for L-ascorbate (spectrophotometric assay) [Bezerra Carvalho 1981]; Michaelis-Menten kinetics, and thermodynamics at 25-48 °C, detailed overview [Porto 2006]; 0.126 mM for L-ascorbic acid (pH 6.0, 25°C) [Porto 2006]
Localisation in Cucurbita maxima: cell wall [Liso 2004, Pignocchi 2006]; vacuole [Liso 2004]
Source tissue in Cucurbita maxima: fruit [Bezerra Carvalho 1981, Porto 2006]; root (root apex, particularly abundant in quiescent centre cells and differentiating vascular tissues, absent in lateral root primordia) [Liso 2004]; leaf [Pignocchi 2006]
Variants in Cucurbita maxima: construction of transgenic Nicotiana tabacum plants overexpressing the enzyme in sense orientation, lines P221 and P372, the apoplast ascorbic acid pool is only about 3% reduced in enzyme 'in sense' lines, ascorbic acid oxidase sense leaves exhibit significantly lower dehydroascorbate reductase and ascorbate peroxidase activities than wild-type and antisense leaves, phenotype and effects on enzyme regulation, overview [Pignocchi 2006]
Subunits in Cucurbita maxima: dimer [Porto 2006]
Molecular weight in Cucurbita maxima: 150000 Da (gel filtration) [Bezerra Carvalho 1981]
pH optimum in Cucurbita maxima: 5.5-7 (255% of the activity at pH 3.0) [Bezerra Carvalho 1981]; 6 (assay at) [Porto 2006]; 7.9 (assay at) [Pignocchi 2006]
Temperature optimum in Cucurbita maxima: 25 °C (assay at) [Porto 2006]; 30 °C (assay at) [Pignocchi 2006]
Temperature range in Cucurbita maxima: 10-70 °C [Porto 2006]
Thermal stability in Cucurbita maxima: 40 °C (30 min, stable) [Bezerra Carvalho 1981]; 100 °C (complete inactivation after 1 min) [Bezerra Carvalho 1981]; the thermal inactivation is irreversible, a first-order reaction mechanism [Porto 2006]; 10 °C (half-life: 1047 min) [Porto 2006]; 70 °C (half-life: 21.2 min) [Porto 2006]
Purification in Cucurbita maxima: liquid-liquid extraction in aqueous two-phase systems in continuous process using perforated rotating disc contactor with 10% (w/v) PEG 20000 and 25% (w/v) citrate [Porto 2009]; pre-purification using a aqueous two-phase system (PEG/citrate) [Porto 2009]
Substrates and products in Pleurotus ostreatus: 2 L-ascorbic acid + O2 -> 2 L-dehydroascorbic acid + 2 H2O [Lee 2009]; 5-methyl-5-O-(alpha-D-glucopyranosyl)-D-erythroascorbic acid + O2 -> ? + H2O2 [Lee 2009]; 5-methyl-5-O-(alpha-D-xylopyranosyl)-D-erythroascorbic acid + O2 -> ? + H2O2 [Lee 2009]; 5-O-(alpha-D-glucopyranosyl)-D-erythroascorbic acid + O2 -> ? + H2O2 [Lee 2009]; 5-O-(alpha-D-xylopyranosyl)-D-erythroascorbic acid + O2 -> ? + H2O2 [Lee 2009]; D-erythroascorbic acid + O2 -> ? + H2O2 [Lee 2009]
Cofactors in Pleurotus ostreatus: heme [Lee 2009]
KM in Pleurotus ostreatus: 0.162 mM for 5-methyl-5-O-(alpha-D-xylopyranosyl)-D-erythroascorbic acid [Lee 2009]; 0.304 mM for D-erythroascorbic acid [Lee 2009]; 0.338 mM for L-ascorbic acid [Lee 2009]; 0.402 mM for 5-O-(alpha-D-glucopyranosyl)-D-erythroascorbic acid [Lee 2009]; 0.433 mM for 5-methyl-5-O-(alpha-D-glucopyranosyl)-D-erythroascorbic acid [Lee 2009]; 0.642 mM for 5-O-(alpha-D-xylopyranosyl)-D-erythroascorbic acid [Lee 2009]
kcat in Pleurotus ostreatus: 0.24 s-1 for 5-methyl-5-O-(alpha-D-xylopyranosyl)-D-erythroascorbic acid [Lee 2009]; 0.55 s-1 for 5-methyl-5-O-(alpha-D-glucopyranosyl)-D-erythroascorbic acid [Lee 2009]; 0.6 s-1 for 5-O-(alpha-D-glucopyranosyl)-D-erythroascorbic acid [Lee 2009]; 0.66 s-1 for L-ascorbic acid [Lee 2009]; 1.12 s-1 for D-erythroascorbic acid [Lee 2009]; 1.29 s-1 for 5-O-(alpha-D-xylopyranosyl)-D-erythroascorbic acid [Lee 2009]
Natural substrates and products in Zea mays: 2 L-ascorbic acid + O2 -> 2 L-dehydroascorbic acid + 2 H2O (the enzyme activity is up- or down-regulated in response to oxygen availability) [De Tullio 2007]; L-ascorbate + O2 -> monodehydroascorbate + H2O [Batth 2017]
Substrates and products in Zea mays: 2 L-ascorbic acid + O2 -> 2 L-dehydroascorbic acid + 2 H2O [De Tullio 2007]
Metals and ions in Zea mays: Cu2+ (a plant blue-copper protein) [De Tullio 2007]
Activators (+) in Zea mays: light (required for activity, the activity is proportional to light intensity, the light effect is rapidly reversed in dark and activity remains low throughout the dark period) [De Tullio 2007]
Inhibitors (-) in Zea mays: the enzyme activity decreases during germination of under hypoxic conditions [De Tullio 2007]
Localisation in Zea mays: cell wall (bound) [De Tullio 2007]
Source tissue in Zea mays: the enzyme activity decreases during germination of under hypoxic conditions, the activity increases in the facultative CAM plant upon induction of the CAM cycle [De Tullio 2007]; seedling [De Tullio 2007]; root [Batth 2017]; shoot [Batth 2017]
pH optimum in Zea mays: 5.8 (assay at) [De Tullio 2007]
Cloning in Zea mays: quantitative expression analysis [De Tullio 2007]
Substrates and products in Albifimbria verrucaria: 2 L-ascorbate + O2 -> 2 L-dehydroascorbate + 2 H2O (highly specific for ascorbic acid and a few of its analogs and O2) [White 1965]
Metals and ions in Albifimbria verrucaria: no support of a metal in the enzyme [White 1965]
Activators (+) in Albifimbria verrucaria: 2,2'-bipyridyl (stimulation) [White 1965]; ethanol (stimulation) [White 1965]; H2O2 (stimulation at low concentration, 0.056 mM) [White 1965]; iodoacetate (stimulation) [White 1965]; o-phenanthroline (stimulation) [White 1965]; p-chloromercuribenzoate (stimulation) [White 1965]
Inhibitors (-) in Albifimbria verrucaria: cyanide (very slight) [White 1965]; ethyl xanthate [White 1965]; Fenton's reagent (Fe2+ + H2O2 + 2 H+) [White 1965]; H2O2 (inhibition at 5.6 mM, stimulation at 0.56 mM) [White 1965]; KNO3 [White 1965]; Lauryl sulfate [White 1965]; reaction inactivation: progressive loss of activity during oxidation of ascorbic acid, not inhibited by diethyldithiocarbamate [White 1965]; NaNO2 [White 1965]; Nitrofurantoin (slight) [White 1965]
Stability in Albifimbria verrucaria: stable to dialysis against EDTA or cyanide [White 1965]
Natural substrates and products in Lotus japonicus: 4 L-ascorbate + O2 -> 4 monodehydroascorbate + 2 H2O [Balestrini 2012, De Tullio 2013]
Function in Lotus japonicus: physiological function (ascorbate oxidase catalyzes the oxidation of ascorbate to yield water. Enzyme overexpressing plants are prone to ozone and salt stresses, whereas lower expression apparently confers resistance to unfavorable environmental conditions. High enzme expression is viewed as a possible strategy to down-regulate oxygen diffusion in root nodules, and a component of arbuscular mycorrhizal symbiosis. Key role of this gene/enzyme in both nodule and arbuscular mycorrhizal development and functioning. The enzyme might be part of the general mechanism regulating cell wall architecture) [Balestrini 2012]; evolution (phylogenetic tree of plant ascorbate oxidases, overview) [De Tullio 2013]; physiological function (the enzyme is involved in antioxidant and redox regulation, overview. The protein catalyzes a complex reaction, with the safe reduction of molecular oxygen into water, without the release of reactive oxygen species, like hydrogen peroxide, superoxide anion, which result from partial O2 reduction. Involvement of the enzyme in plant-microbe interaction) [De Tullio 2013]
Expression in Lotus japonicus: up-regulated (enzyme expression of Lotus japonicus is induced in the symbiotic interaction with both nitrogen-fixing bacteria and arbuscular mycorrhizal fungi, symbiosis-induced ascorbate oxidase gene overexpressed in Lotus japonicus during its interaction with either N2-fixing Mesorhizobium loti or the AM fungus Gigaspora margarita, overview) [Balestrini 2012]
Localisation in Lotus japonicus: apoplast [Balestrini 2012]; cell wall (the enzyme is mostly present at the peripheral region of the cell wall, in close contact with the membrane) [De Tullio 2013]
Source tissue in Lotus japonicus: endodermis (nodule) [Balestrini 2012]; mycorrhiza (arbuscular, enzyme localization in the highly specialized structures at the host-symbiont interface) [Balestrini 2012]; root (LjAO1 expression is 12fold induced in mycorrhizal roots) [Balestrini 2012]; root nodule (endodermis, enzyme localization in the highly specialized structures at the host-symbiont interface) [Balestrini 2012]; root [De Tullio 2013]; root nodule (LjAO1 is induced during nodulation in Lotus japonicus and is expressed in the peripheral area of the nodule in a possible targeted mechanism controlling oxygen content) [De Tullio 2013]
Cloning in Lotus japonicus: symbiosis-induced AO gene overexpressed in Lotus japonicus during its interaction with either N2-fixing Mesorhizobium loti or the AM fungus Gigaspora margarita, overview [Balestrini 2012]; phylogenetic analysis [De Tullio 2013]
Natural substrates and products in Gossypium hirsutum: L-ascorbate + O2 -> monodehydroascorbate + H2O [Li 2017, Xin 2016]
Metals and ions in Gossypium hirsutum: Co2+ (contains copper) [Li 2017]
Function in Gossypium hirsutum: physiological function (the enzyme plays an important role in fiber cell elongation and may promote cell growth by generating the oxidation of apoplasts, via the auxin-mediated signaling pathway) [Li 2017]
Expression in Gossypium hirsutum: up-regulated (expression is upregulated under indole-3-acetic acid treatment. The ascorbate oxidase gene AO1 is preferentially expressed during the fiber cell fast elongation period at the mRNA level) [Li 2017]
Localisation in Gossypium hirsutum: cell wall [Li 2017]
Source tissue in Gossypium hirsutum: cotton fibre [Li 2017]; leaf [Li 2017]; root [Li 2017]; stem [Li 2017]; plant ovule [Xin 2016]
Subunits in Gossypium hirsutum: x * 62800, calculated from amino acid sequence [Li 2017]
Cloning in Gossypium hirsutum: expressed in Nicotiana tabacum BY-2 cells [Li 2017]; expressed in Nicotiana benthamiana trichomes, leaves and roots [Xin 2016]

Enzyme: EC 1.10.3.3: L-ascorbate oxidase.
Protein in Acremonium: sp. HI-25 [Hirose 1994]; studied in [Itoh 1995, Sugino 2002]
Protein in Cucurbita pepo: studied in [Santagostini 2004, De Tullio 2007, Silano 2019]; P37064 (green zucchini) [Nicolai 2006]; P37064 (medullosa) [Messerschmidt 1992]; subsp. pepo convar. giromontiina [Di Venere 2011]
Names used in Cucurbita pepo: ascorbate oxidase [Nicolai 2006, Messerschmidt 1992, Di Venere 2011]; AAO [De Tullio 2007, Di Venere 2011]; ascorbic acid oxidase [De Tullio 2007]; AOase [Messerschmidt 1992]
Protein in Cucurbita sp.: pumpkin, sp. Ebisu Nankin [Esaka 1990a]; studied in [Esaka 1989a, Esaka 1990b, Sereikaite 1993, Kato 2000, Oldenziel 2006, Kasahara 2009, Singh 2020]; probably a secretory glycoprotein [Esaka 1989b]
Names used in Cucurbita sp.: AA-ox [Oldenziel 2006]; ascorbate oxidase [Oldenziel 2006, Kasahara 2009]
Protein in Cucurbita maxima: studied in [Bezerra Carvalho 1981, Liso 2004, Pignocchi 2006, Porto 2009]; var. jerimum caboclo [Porto 2006]
Names used in Cucurbita maxima: ascorbate oxidase [Porto 2006, Pignocchi 2006, Porto 2009]
Protein in Pleurotus ostreatus: studied in [Lee 2009]
Names used in Pleurotus ostreatus: ascorbate oxidase [Lee 2009]
Protein in Zea mays: studied in [De Tullio 2007, Batth 2017]
Names used in Zea mays: AAO [De Tullio 2007]; ascorbic acid oxidase [De Tullio 2007]; AAO1 (isoform) [Batth 2017]; AAO2 (isoform) [Batth 2017]; AAO3 (isoform) [Batth 2017]; Aao4 (isoform) [Batth 2017]
Protein in Albifimbria verrucaria: studied in [White 1965, Lillehoj 1966]
Protein in Lotus japonicus: AO1 (J7GBJ3) (LjAO1) [Balestrini 2012]; AO1 (J7GBJ3) (LjAO1; LjAO1) [De Tullio 2013]
Names used in Lotus japonicus: ascorbate oxidase [De Tullio 2013]
Protein in Gossypium hirsutum: A0A1S5QMW4 [Li 2017]; A0A1S5QMW4 (cultivar Xuzhou 142) [Xin 2016]
Names used in Gossypium hirsutum: AO1 [Li 2017, Xin 2016]

References:
[White 1965] White, G.A.; Krupka, R.M. Ascorbic acid oxidase and ascorbic acid oxygenase of Myrothecium verrucaria (1965), Arch. Biochem. Biophys., 110, 448-461.
[Lillehoj 1966] Lillehoj, E.B.; Smith, F.G. Reaction properties of the ascorbic acid oxidase from Myrotheticum verrucaria (1966), Plant Physiol., 41, 1553-1560.
[Esaka 1990a] Esaka, M.; Hattori, T.; Fujisawa, K.; Sakajo, S.; Asahi, T. Molecular cloning and nucleotide sequence of full-length cDNA for ascorbate oxidase from cultured pumpkin cells (1990), Eur. J. Biochem., 191, 537-541.
[Esaka 1989a] Esaka, M.; Nishitani, I.; Fukui, H.; Suzuki, K.; Kubota, K. Stimulation of ascorbate oxidase secretion from cultured pumpkin cells by divalent cations (1989), Phytochemistry, 28, 2655-2658.
[Esaka 1990b] Esaka, M.; Suzuki, K.; Kubota, K. Stimulation of ascorbate oxidase secretion from cultured pumpkin cells by eosine yellowish and potassium salicylate (1990), Phytochemistry, 29, 1547-1549.
[Esaka 1989b] Esaka, M.; Fukui, M.; Suzuki, K.; Kubota, K. Secetion of ascorbate oxidase by suspension-cultured pumpkin cells (1989), Phytochemistry, 28, 117-119.
[Bezerra Carvalho 1981] Bezerra Carvalho, L.; Lima, C.J.; Medeiros, P.H. Ascorbate oxidase from Cucurbita maxima (1981), Phytochemistry, 20, 2423-2424.
[Sereikaite 1993] Sereikaite, J.; Iljaseviciene, D.; Dienys, G.; Danilcenko, H.; Gavrilova, V. Ascorbate oxidase: Specificity and analytical application (1993), Appl. Biochem. Biotechnol., 43, 153-160.
[Hirose 1994] Hirose, J.; Sakurai, T.; Imamura, K.; Watanabe, H.; Iwamoto, H.; Hiromi, K.; Itoh, H.; Shin, T.; Murao, S. Characterization of ascorbate oxidase from Acremonium sp. HI-25 (1994), J. Biochem., 115, 811-813.
[Itoh 1995] Itoh, H.; Hirota, A.; Hirayama, K.; Shin, T.; Murao, S. Properties of ascorbate oxidase produced by Acremonium sp. HI-25 (1995), Biosci. Biotechnol. Biochem., 59, 1052-1056.
[Kato 2000] Kato, N.; Esaka, M. Expansion of transgenic tobacco protoplasts expressing pumpkin ascorbate oxidase is more rapid than that of wild-type protoplasts (2000), Planta, 210, 1018-1022.
[Sugino 2002] Sugino, M.; Kajita, S.; Banno, K.; Shirai, T.; Yamane, T.; Kato, M.; Kobayashi, T.; Tsukagoshi, N. Upward shift of the pH optimum of Acremonium ascorbate oxidase (2002), Biochim. Biophys. Acta, 1596, 36-46.
[Santagostini 2004] Santagostini, L.; Gullotti, M.; De Gioia, L.; Fantucci, P.; Franzini, E.; Marchesini, A.; Monzani, E.; Casella, L. Probing the location of the substrate binding site of ascorbate oxidase near type 1 copper: an investigation through spectroscopic, inhibition and docking studies (2004), Int. J. Biochem. Cell Biol., 36, 881-892.
[Liso 2004] Liso, R.; De Tullio, M.C.; Ciraci, S.; Balestrini, R.; La Rocca, N.; Bruno, L.; Chiappetta, A.; Bitonti, M.B.; Bonfante, P.; Arrigoni, O. Localization of ascorbic acid, ascorbic acid oxidase, and glutathione in roots of Cucurbita maxima L (2004), J. Exp. Bot., 55, 2589-2597.
[Oldenziel 2006] Oldenziel, W.H.; de Jong, L.A.; Dijkstra, G.; Cremers, T.I.; Westerink, B.H. Improving the performance of glutamate microsensors by purification of ascorbate oxidase (2006), Anal. Chem., 78, 2456-2460.
[Porto 2006] Porto, T.S.; Porto, C.S.; Cavalcanti, M.T.; Filho, J.L.; Perego, P.; Porto, A.L.; Converti, A.; Pessoa, A. Kinetic and thermodynamic investigation on ascorbate oxidase activity and stability of a Cucurbita maxima extract (2006), Biotechnol. Prog., 22, 1637-1642.
[Nicolai 2006] Nicolai, E.; Di Venere, A.; Rosato, N.; Rossi, A.; Finazzi Agro, A.; Mei, G. Physico-chemical properties of molten dimer ascorbate oxidase (2006), FEBS J., 273, 5194-5204.
[De Tullio 2007] De Tullio, M.C.; Ciraci, S.; Liso, R.; Arrigoni, O. Ascorbic acid oxidase is dynamically regulated by light and oxygen. A tool for oxygen management in plants? (2007), J. Plant Physiol., 164, 39-46.
[Pignocchi 2006] Pignocchi, C.; Kiddle, G.; Hernandez, I.; Foster, S.J.; Asensi, A.; Taybi, T.; Barnes, J.; Foyer, C.H. Ascorbate oxidase-dependent changes in the redox state of the apoplast modulate gene transcript accumulation leading to modified hormone signaling and orchestration of defense processes in tobacco (2006), Plant Physiol., 141, 423-435.
[Porto 2009] Porto, T.; Marques, P.; Porto, C.; Moreira, K.; Lima-Filho, J.; Converti, A.; Pessoa, A.; Porto, A. Extraction of ascorbate oxidase from Cucurbita maxima by continuous process in perforated rotating disc contactor using aqueous two-phase systems (2009), Appl. Biochem. Biotechnol., 160, 1057-1064.
[Kasahara 2009] Kasahara, E.; Kashiba, M.; Jikumaru, M.; Kuratsune, D.; Orita, K.; Yamate, Y.; Hara, K.; Sekiyama, A.; Sato, E.F.; Inoue, M. Dynamic aspects of ascorbic acid metabolism in the circulation: analysis by ascorbate oxidase with a prolonged in vivo half-life (2009), Biochem. J., 421, 293-299.
[Lee 2009] Lee, S.R.; Joo, W.J.; Baek, Y.U.; Lee, Y.K.; Yu, S.W.; Kim, Y.R.; Chay, K.O.; Cho, S.H.; Rang, S.O. Intracellular substrates of a heme-containing ascorbate oxidase in Pleurotus ostreatus (2009), J. Microbiol., 47, 178-186.
[Messerschmidt 1992] Messerschmidt, A.; Ladenstein, R.; Huber, R.; Bolognesi, M.; Avigliano, L.; Petruzzelli, R.; Rossi, A.; Finazzi-Agro, A. Refined crystal structure of ascorbate oxidase at 1.9 A resolution (1992), J. Mol. Biol., 224, 179-205.
[Di Venere 2011] Di Venere, A.; Nicolai, E.; Rosato, N.; Rossi, A.; Finazzi Agro, A.; Mei, G. Characterization of monomeric substrates of ascorbate oxidase (2011), FEBS J., 278, 1585-1593.
[Balestrini 2012] Balestrini, R.; Ott, T.; Guether, M.; Bonfante, P.; Udvardi, M.K.; De Tullio, M.C. Ascorbate oxidase: the unexpected involvement of a wasteful enzyme in the symbioses with nitrogen-fixing bacteria and arbuscular mycorrhizal fungi (2012), Plant Physiol. Biochem., 59, 71-79.
[De Tullio 2013] De Tullio, M.; Guether, M.; Balestrini, R. Ascorbate oxidase is the potential conductor of a symphony of signaling pathways (2013), Plant Signal. Behav., 8, e23213.
[Batth 2017] Batth, R.; Singh, K.; Kumari, S.; Mustafiz, A. Transcript profiling reveals the presence of abiotic stress and developmental stage specific ascorbate oxidase genes in plants (2017), Front. Plant Sci., 8, 198 .
[Li 2017] Li, R.; Xin, S.; Tao, C.; Jin, X.; Li, H. Cotton ascorbate oxidase promotes cell growth in cultured tobacco bright Yellow-2 cells through generation of apoplast oxidation (2017), Int. J. Mol. Sci., 18, 1346.
[Xin 2016] Xin, S.; Tao, C.; Li, H. Cloning and functional analysis of the promoter of an ascorbate oxidase gene from Gossypium hirsutum (2016), PLoS ONE, 11, e0161695 .
[Silano 2019] Silano, V.; Barat Baviera, J.M.; Bolognesi, C.; Brueschweiler, B.J.; Cocconcelli, P.S.; Crebelli, R.; Gott, D.M.; Grob, K.; Lampi, E.; Mortensen, A.; Riviere, G.; Steffensen, I.L.; Tlustos, C.; Van Loveren, H.; Vernis, L.; Zorn, H.; Glandorf, B.; Herman, L.; Penninks, A.; Arcella, D.; Liu, Y.; Mai, M.a.i.a. Safety evaluation of the food enzyme L-ascorbate oxidase from Cucurbita pepo L. and Cucurbita moschata Duchesne (2019), EFSA J., 17, e05740 .
[Singh 2020] Singh, R.R.; Nobleza, N.; Demeestere, K.; Kyndt, T. Ascorbate oxidase induces systemic resistance in sugar beet against cyst nematode Heterodera schachtii (2020), Front. Plant Sci., 11, 591715 .